Caption: Cholesterol and Isoprenoid Synthesis [181].
Paper: The Interleukin-6 inflammation pathway from cholesterol to aging – Role of statins, bisphosphonates and plant polyphenols in aging and age-related diseases. Sota Omoigui. Immun Ageing. 2007;4:1-1. PMC1845171, F2
Pathway figure: Cholesterol and Isoprenoid Synthesis [181]
